Kyanoviridae endonuclease VII
KEGG ortholog K27511

[Functional classification]
  KEGG Orthology (KO) > Not Included in Pathway or Brite > Unclassified: genetic information processing > Viral proteins
